# yfhS

Organism: Bacillus subtilis 168
Source: DBTBS 4.1

Genes
Genes Synonyms Direction Genome position Function COG ID
yfhS
- 936773..936997

yfhS-BAC  

Operon evidence: Northern blotting (0.3 kb transcript)
Reference: Yamamoto H, et al. (1999), BSORF
Comments: The promoter upstream of yfhS may be recognized by SigG instead of SigE.

Promoters

Binding factor Regulation Location Absolute position Binding seq.(cis-element) Experimental evidence
SigE Promoter -38:+11 937013..937061 TAGCGTATAGTTCTTTTATTTCCACAAACAATAATGGCAAGAACTTTAA Yamamoto H, et al. (1999): PE NB DB

Terminator

Terminator sequence Absolute position Position from stop codon Free energy [kcal/mol] Downstream of
AGCAATGAGCTGTTCACGCTCAGTTTTGATCCCTTTTT
     >>>>>       <<<<<
936501..936517
256..272
-8.8
yfhS
